Reaction: S-adenosyl-L-methionine:premithramycin-A3' C-methyltransferase
KEGG reaction R06719

## Equation
Premithramycin A3' + S-Adenosyl-L-methionine <=> Premithramycin A3 + S-Adenosyl-L-homocysteine

## Compounds
  S-Adenosyl-L-methionine (C00019, C15H22N6O5S)
  S-Adenosyl-L-homocysteine (C00021, C14H20N6O5S)
  Premithramycin A3' (C12386, C40H50O18)
  Premithramycin A3 (C12387, C41H52O18)

## Substrate-product pairs
  S-Adenosyl-L-methionine / S-Adenosyl-L-homocysteine (RC00003)
  Premithramycin A3' / Premithramycin A3 (RC01662)

## Pathways
  Biosynthesis of type II polyketide products (map01057)
  Metabolic pathways (map01100)
  Biosynthesis of secondary metabolites (map01110)

## Modules
  Mithramycin biosynthesis, 4-demethylpremithramycinone => mithramycin (M00782)

## Enzymes
  (EC 2.1.1.-)

## Orthologs
  C-methyltransferase (mtmMII, K15963)

## Comment
  C-methyltransferase, mtmMII
